Reaction: H2O + 2-Hydroxy-6-oxoocta-2,4,7-trienoate <-> Acrylate + 2-Hydroxy-2,4-pentadienoate (SABIO-RK)